Caption: Proposed model for the role of 15-LO-1 enzyme metabolite, 13-(S)-HODE interaction with the IGF-1R, and downstream signaling pathway in proliferation of the prostate cancer cells. Cytoplasmic phospholipase A2 (cPLA2) activity releases plasma membrane-bound LA into the cytoplasm (or LA is available by high-lipid diet). Increased 15-LO-1 activity releases 13-(S)-HODE. 13-HODE (15-LO-1/LA activity) upregulates IGF-1R. Stromal growth factor IGF-1 interacts with IGF-1R that in turn activates MAP kinase (Erk1/2/MAPK) signaling. Further MAPK-dependent IGF-1R phosphorylation is increased, leading to another round of an increased activation of MAPK signaling; this process ultimately contributes to increased cellular proliferation. Thus, overexpression of 15-LO-1 leads a normal prostate epithelial cell to undergo neoplastic progression to a tumor cell.
Paper: 15-Lipoxygenase-1 Expression Upregulates and Activates Insulin-Like Growth Factor-1 Receptor in Prostate Cancer Cells. Uddhav P Kelavkar, et al. Neoplasia. 2004 Jan;6(1):41-52. PMC1508629, F6
Pathway figure: Proposed model for the role of 15-LO-1 enzyme metabolite, 13-(S)-HODE interaction with the IGF-1R, and downstream signaling pathway in proliferation of the prostate cancer cells
